MNXR182269: RXN-7763.c.metaexp.DADP_DATP

Reaction: phytyl phosphate + dATP = dADP + phytyl diphosphate
Mass and charge balanced.
EC numbers: 2.7.4.-

The same reaction in each source database:
- ModelSEED rxn37295 (RXN-7763.c.metaexp.DADP_DATP): H+ + dATP + phytolmonophosphate = dADP + Phytyl diphosphate
- ModelSEED rxn37305 (RXN-7763.d.metaexp.DADP_DATP): H+ + dATP + phytolmonophosphate = dADP + Phytyl diphosphate
- ModelSEED rxn37315 (RXN-7763.e.metaexp.DADP_DATP): H+ + dATP + phytolmonophosphate = dADP + Phytyl diphosphate
